Organism: Mycobacterium leprae (strain TN)

Sub-pathway: GMP from guanine
Step 1 of 1: Hypoxanthine-guanine phosphoribosyltransferase, gene hpt (ML0214), UniProt O69537, EC 2.4.2.8
  hypoxanthine + 5-phospho-alpha-D-ribose 1-diphosphate => IMP + diphosphate [RHEA:17973]
  guanine + 5-phospho-alpha-D-ribose 1-diphosphate => GMP + diphosphate [RHEA:25424]
  Cofactors: Mg(2+)
  Location: Cytoplasm
  Function: Purine salvage pathway enzyme that catalyzes the transfer of the ribosyl-5-phosphate group from 5-phospho-alpha-D-ribose 1-diphosphate (PRPP) to the N9 position of the 6-oxopurines hypoxanthine and guanine to form the corresponding ribonucleotides IMP (inosine 5'-monophosphate) and GMP (guanosine 5'-monophosphate), with the release of PPi.
  Evidence for the pathway: by similarity

Pathway: GMP biosynthesis via salvage pathway (purine metabolism) in Mycobacterium leprae (strain TN).
